Histidine catabolism

Organism: Homo sapiens
Source: Reactome R-HSA-70921; GO: L-histidine catabolic process (GO:0006548)

Part of: Amino acid and derivative metabolism

The major pathway of histidine catabolism, annotated here, proceeds in four steps to yield glutamate and, in the process, convert one molecule of tetrahydrofolate to 5-formiminotetrahydrofolate (Morris et al. 1972). Histidine can also be decarboxylated to form histamine. Histidine can also be used to form carnosine (beta-alanyl-L-histidine), an abundant dipeptide in skeletal muscle and brain of most vertebrates.
Evidence (PubMed): 5057083

Steps in order:

(1) H(+) + L-histidine => CO2 + histamine
Decarboxylation of L-Histidine happens analogously to other decarboxylations of amino acids. It uses the cofactor pyridoxal phosphate and is catalyzed by histidine decarboxylase (Mamune-Sato et al, 1992).
Equation: L-His + H+ -> Hist + CO2
Location: cytosol
Enzyme or catalyst: PXLP-K305-HDC dimer, histidine decarboxylase activity (EC 4.1.1.22)
Where:
  L-His = L-histidine zwitterion
  Hist = histaminium
  PXLP-K305-HDC dimer = complex of 2 PXLP-K305-HDC
  PXLP-K305-HDC: with N6-pyridoxal phosphate-L-lysine at 305
Evidence (PubMed): 1425659
Followed by: step 2

(2) Histamine is deactivated by N-methylation
Histamine (Hist) plays important biological roles in cell-to-cell communication via by binding to histamine receptors and its local action is terminated primarily by methylation. Histamine is inactivated principally by two enzymes: histamine N-methyltransferase (HNMT) and diamine oxidase. HNMT uses the methyl donor AdoMet, methylates Hist to form methylhistamine (MetHist) (Yamauchi et al. 1994). The common polymorphism T105I correlates with high (T) or low (I) activity phenotypes (Horton et al. 2001, Rutherford et al. 2008).
Equation: Hist + SAM -> H+ + SAH + MeHist
Location: cytosol
Enzyme or catalyst: HNMT, histamine N-methyltransferase activity (EC 2.1.1.8)
Where:
  SAM = S-adenosyl-L-methionine zwitterion
  SAH = S-adenosyl-L-homocysteine zwitterion
  MeHist = N(tele)-methylhistaminium
Evidence (PubMed): 18154359, 7943261, 11566133
Followed by: step 3

(3) AOC1 dimer oxidizes MeHist
Diamine oxidase [copper-containing] (AOC1) dimer catalyzes the oxidation of N(tau)-methylhistamine, consuming one molecule of water and oxygen, and producing 1-methylimidazole-4-acetaldehyde and one molecule each of H2O2 and NH4+ (Elmore et al., 2002).
Equation: O2 + H2O + MeHist -> NH4+ + methylimidazole-aldehyde + H2O2
Location: cytosol
Enzyme or catalyst: AOC1 dimer:2xCu2+:4xCa2+ [plasma membrane], histamine oxidase activity (EC 1.4.3.22)
Where:
  methylimidazole-aldehyde = 1-methylimidazole-4-acetaldehyde
  AOC1 dimer:2xCu2+:4xCa2+ = complex of 2 Cu2+, 4 Ca2+, 2 AOC1
Evidence (PubMed): 12072962
Followed by: step 4

(4) Unknown ALDH oxidizes methylimidazolealdehyde
An unspecified aldehyde dehydrogenase catalyzes the oxidation of methylimidazolealdehyde to methylimidazoleacetate, which is secreted (Wu et al., 2017). We infer this reaction from the existence of the product and the educt, and the existence of the analogous reaction of imidazolealdehyde (Simatkin & Anichtchik, 1987; Ambroziak et al., 1991).
Equation: methylimidazole-aldehyde + H2O + NAD(P)+ -> NAD(P)H + methylimidazole-acetate + 2 H+
Location: cytosol
Enzyme or catalyst: Unknown aldehyde dehydrogenase, aldehyde dehydrogenase (NAD+) activity (EC 1.2.1.3)
Where:
  NAD(P)+ = any of NAD, NADP+
  NAD(P)H = any of NADH, NADPH
  methylimidazole-acetate = 1-methyl-4-imidazoleacetate
Evidence (PubMed): 1799975, 28694431, 10344773

(5) histidine => urocanate + NH4+
Cytosolic histidine ammonia lyase (HAL) catalyzes the reaction of histidine to form urocanate and NH4+ (Kawai et al. 2005).
Equation: L-His -> NH4+ + UCA
Location: cytosol
Enzyme or catalyst: HAL, histidine ammonia-lyase activity (EC 4.3.1.3)
Where:
  UCA = trans-urocanate
Evidence (PubMed): 15806399
Follows, from another pathway: PQLC2 transports L-Arg,L-His,L-Lys from lysosomal lumen to cytosol (in Miscellaneous transport and binding events)
Followed by: step 6

(6) urocanate + H2O => 4-imidazolone-5-propanoate
Cytosolic urocanate hydratase (UROC1) catalyzes the hydrolysis of urocanate to form 4-imidazolone-5-propanoate. Human UROC1 was first identified in surveys of genes differentially expressed in hepatoblastoma (Yamamda et al. 2004). Recent biochemical and molecular studies of UROC1 protein and cDNA from a patient with urocanic aciduria has confirmed the function of UROC1 in vivo (Espinos et al. 2009).
Equation: UCA + H2O -> 4I-5PROA
Location: cytosol
Enzyme or catalyst: urocanase, urocanate hydratase activity (EC 4.2.1.49)
Where:
  4I-5PROA = 3-(4-oxo-4,5-dihydro-1H-imidazol-5-yl)propanoate(1-)
  urocanase = complex of UROC1, NAD
Evidence (PubMed): 19304569, 15221005
Followed by: step 7

(7) 4-imidazolone-5-propanoate + H2O => N-formiminoglutamate
Cytosolic imidazolonepropionase catalyzes the hydrolysis of 4-imidazolone-5-propanoate to form N-Formimino-L-glutamate. While evidence from many experimental systems indicates that this reaction occurs, existence of the human enzyme is inferred only from high-throughput screening studies (e.g., Yamada et al. 2004).
Equation: 4I-5PROA + H2O -> NF-Glu
Location: cytosol
Enzyme or catalyst: AMDHD1, hydrolase activity, acting on carbon-nitrogen (but not peptide) bonds, in cyclic amides (EC 3.5.2)
Where:
  NF-Glu = N-formimidoyl-L-glutamate(1-)
Evidence (PubMed): 15221005
Followed by: step 8

(8) N-formiminoglutamate + tetrahydrofolate => glutamate + 5-formiminotetrahydrofolate
Cytosolic formimidoyltransferase-cyclodeaminase (FTCD) catalyzes the reaction of N-formiminoglutamate and tetrahydrofolate to form glutamate and 5-formiminotetrahydrofolate. The gene encoding the human enzyme has beeen cloned and its sequence can encode a protein homologous the the biochemically characterized porcine protein (Solans et al. 2000; Murley et al. 1993). The function of FTCD in vivo was established by identification of missense mutations that reduce enzyme activity in patients with glutamate formiminotransferase deficiency (Hilton et al. 2003). Human FTCD is inferred to be an octamer by homology to the porcine enzyme (Murley et al. 1993).
Equation: THF + NF-Glu -> L-Glu + FITHF
Location: cytosol
Enzyme or catalyst: FTCD octamer, formimidoyltetrahydrofolate cyclodeaminase activity (EC 4.3.1.4)
Where:
  THF = (6S)-5,6,7,8-tetrahydrofolate(2-)
  L-Glu = L-glutamate(1-)
  FITHF = 5-formimidoyltetrahydrofolate(2-)
  FTCD octamer = complex of 8 FTCD
Evidence (PubMed): 10773664, 7901203, 12815595

(9) CARNS1 transforms ATP, L-His, b-Ala to CARN
Carnosine (beta-alanyl-L-histidine) and homocarnosine (gamma-aminobutyryl-L-histidine) are abundant dipeptides in skeletal muscle and brain of most vertebrates. Carnosine synthase 1 (CARNS1) transforms ATP, L-histidine (L-His) and beta-alanine (b-Ala) to carnosine (CARN) with much greater efficiency than synthesis of homocarnosine (Drozak et al. 2010).
Equation: L-His + ATP + b-Ala -> CARN + ADP + Pi + H+
Location: cytosol
Enzyme or catalyst: CARNS1, carnosine synthase activity (EC 6.3.2.11)
Where:
  b-Ala = beta-alanine zwitterion
  CARN = carnosine zwitterion
Evidence (PubMed): 20097752
Followed by: step 10

(10) CARNMT1 methylates CARN to Anserine
Anserine (Beta-alanyl-N(Pi)-methyl-L-histidine) is a methylated derivative of carnosine (Beta-alanyl-L-histidine) and an abundant constituent of vertebrate skeletal muscles (Boldyrev et al. 2013). It has been suggested to serve as a proton buffer and radical scavenger. The formation of anserine is catalyzed by carnosine N-methyltransferase (CARNMT1), which transfers a methyl group from S-adenosyl-L-methionine (SAM) onto the nitrogen atom (Pi) of L-histidine residue in carnosine (Drozak et al. 2015). While CARNMT1 produces anserine in mammals, a similar reaction is catalysed by a different enzyme (carnosine N-methyltransferase 2) in birds and reptiles (Drozak et al. 2013).
Equation: CARN + SAM -> Anserine + H+ + SAH
Location: cytosol
Enzyme or catalyst: CARNMT1, carnosine N-methyltransferase activity (EC 2.1.1.22)
Where:
  Anserine = anserine zwitterion
Evidence (PubMed): 24137022, 26001783, 23705015

Participating genes (9): AMDHD1, AOC1, CARNMT1, CARNS1, FTCD, HAL, HDC, HNMT, UROC1